ING2: innate immunity interactions
Curated in InnateDB. Organism: Homo sapiens.

- APP physically associates with ING2 (physical association). protein array, PMID 21832049